iRC1080: genome-scale metabolic model of Chlamydomonas reinhardtii
A model in the BiGG Models knowledgebase.

The model has 2191 reactions, 1706 metabolites and 1086 genes. Metabolites by compartment: cytosol 675, chloroplast 457, mitochondria 265, peroxisome/glyoxysome 75, extracellular space 70, nucleus 50, thylakoid 45, golgi apparatus 26, eyespot 24, flagellum 19.

Subsystems (reactions, genes):
- Glycerolipid metabolism: 348, 49
- Transport, chloroplast: 119, 60
- Transport, mitochondria: 113, 60
- Purine metabolism: 111, 82
- Glycerophospholipid metabolism: 73, 35
- Pyrimidine metabolism: 72, 43
- Transport, extracellular: 65, 40
- Fatty acid biosynthesis: 59, 26
- Porphyrin and chlorophyll metabolism: 53, 49
- Biosynthesis of steroids: 51, 31
- Fatty acid metabolism: 46, 20
- Extracellular exchange: 45, 0
- Transport, glyoxysome: 32, 22
- Pyruvate metabolism: 32, 34
- Glycolysis / Gluconeogenesis: 31, 25
- Phenylalanine, tyrosine and tryptophan biosynthesis: 27, 24
- Intracellular demand: 26, 0
- Glycine, serine and threonine metabolism: 26, 30
- Inositol phosphate metabolism: 26, 13
- N-Glycan biosynthesis: 26, 17
- Valine, leucine and isoleucine degradation: 26, 19
- Fatty acid elongation in mitochondria: 24, 7
- Carotenoid biosynthesis: 23, 15
- Methionine metabolism: 23, 20
- O-Glycan biosynthesis: 23, 10
- Arginine and proline metabolism: 21, 13
- Galactose metabolism: 21, 14
- Histidine metabolism: 21, 11
- Pantothenate and CoA biosynthesis: 21, 18
- Propanoate metabolism: 21, 15
- Butanoate metabolism: 19, 12
- Valine, leucine and isoleucine biosynthesis: 19, 14
- Transport, thylakoid lumen: 18, 4
- Folate biosynthesis: 18, 12
- Selenoamino acid metabolism: 18, 16
- Nicotinate and nicotinamide metabolism: 17, 12
- One carbon pool by folate: 16, 13
- Retinol metabolism: 16, 12
- Transport, nucleus: 15, 2
- Fructose and mannose metabolism: 15, 17
- Glyoxylate metabolism: 15, 20
- Glutamate metabolism: 14, 14
- Pentose phosphate pathway: 14, 13
- Starch and sucrose metabolism: 14, 15
- Carbon fixation: 13, 19
- Riboflavin metabolism: 13, 11
- Vitamin B6 metabolism: 13, 11
- Spectral decomposition: 12, 0
- Transport, eyespot: 12, 0
- Biosynthesis of unsaturated fatty acids: 12, 12
- Cysteine metabolism: 12, 17
- Drug metabolism - cytochrome P450: 11, 6
- Nitrogen metabolism: 11, 20
- Amino sugar and nucleotide sugar metabolism: 10, 10
- Drug metabolism - other enzymes: 10, 13
- Sphingolipid metabolism: 10, 8
- TCA cycle: 10, 8
- Cysteine and methionine metabolism: 9, 12
- Reactions with no subsystem: 9, 57
- beta-Alanine metabolism: 8, 9
- Polyamine metabolism: 8, 7
- Glycolysis / Gluconeogenesis;Carbon fixation: 8, 4
- Transport, Golgi: 7, 1
- Transport, flagella: 7, 6
- Oxidative phosphorylation: 7, 46
- Sulfur metabolism: 7, 20
- Tyrosine metabolism: 7, 8
- Alanine and aspartate metabolism: 6, 8
- Arginine and proline metabolism;Urea cycle and metabolism of amino groups: 6, 4
- Glycolysis / Gluconeogenesis;Alanine and aspartate metabolism: 6, 10
- Lysine biosynthesis: 6, 7
- Starch metabolism: 6, 20
- Valine, leucine and isoleucine degradation;Valine, leucine and isoleucine biosynthesis: 6, 1
- Biomass and maintenance functions: 5, 3
- Glutathione metabolism: 5, 3
- TCA cycle;CO2 fixation: 5, 6
- Cofactor recycling: 4, 10
- Methionine metabolism;Urea cycle and metabolism of amino groups: 4, 3
- Nitrogen metabolism;Histidine metabolism: 4, 1
- Pentose phosphate pathway;Carbon fixation: 4, 3
- Linoleic acid metabolism: 4, 2
- TCA cycle;Carbon fixation;CO2 fixation: 4, 5
- Alanine and aspartate metabolism;Glycine, serine and threonine metabolism: 3, 3
- Ascorbate and aldarate metabolism: 3, 4
- beta-Alanine metabolism;Pyrimidine metabolism: 3, 3
- Glutamate metabolism;Nitrogen metabolism: 3, 3
- Glycine, serine and threonine metabolism;Lysine biosynthesis: 3, 4
- Glyoxylate metabolism;Pyruvate metabolism: 3, 1
- Pyruvate metabolism;Glyoxylate metabolism: 3, 11
- Terpenoid backbone biosynthesis: 3, 1
- Urea degradation: 3, 2
- Alanine and aspartate metabolism;Nitrogen metabolism: 2, 4
- Cysteine metabolism;Sulfur metabolism: 2, 1
- Glutamate metabolism;Glutathione metabolism: 2, 2
- Glutamate metabolism;Nitrogen metabolism;Arginine and proline metabolism: 2, 0
- Glycolysis / Gluconeogenesis;Pyruvate metabolism: 2, 1
- High-mannose type N-glycan biosynthesis: 2, 2
- Methane metabolism: 2, 3
- TCA cycle;Oxidative phosphorylation: 2, 3
- TCA cycle;Pyruvate metabolism;Carbon fixation: 2, 1
- Protein synthesis: 1, 0
- Intracellular source/sink: 1, 0
- Carbon fixation;Glutamate metabolism;Alanine and aspartate metabolism: 1, 3
- Carbon fixation;Pyruvate metabolism: 1, 3
- Glutamate metabolism;Arginine and proline metabolism: 1, 2
- Glycolysis / Gluconeogenesis;Alanine and aspartate metabolism;Glycine, serine and threonine metabolism: 1, 1
- Glycolysis / Gluconeogenesis;Valine, leucine and isoleucine degradation: 1, 1
- Glyoxylate metabolism;CO2 fixation: 1, 1
- Pyruvate metabolism;CO2 fixation: 1, 6
- TCA cycle;Alanine and aspartate metabolism: 1, 1
- Tryptophan metabolism: 1, 2
- Starch and sucrose metabolism;Galactose metabolism: 1, 1

Biomass reaction Spectral decomposition of growth room: Photon (380 to 750 nm, visible spectrum) [extracellular space] => 4.11266e-05 Photon (281 to 306 nm, UVB) [cytosol] + 0.0754123 Photon (406 to 454 nm, indigo/blue) [thylakoid] + 0.117406 Photon (378 to 482 nm, violet/blue) [thylakoid] + 0.0830332 Photon (417 to 472 nm, indigo/blue) [chloroplast] + 0.0941283 Photon (451 to 526 nm, blue/green) [eyespot] + 0.20333 Photon (608 to 666 nm, orange/red) [chloroplast] + 0.0570026 Photon (659 to 684 nm, red) [thylakoid] + 0.0643077 Photon (662 to 691 nm, red) [thylakoid]

Biomass reaction Biomass (autotrophic): 0.0370622 Acetate [cytosol] + 0.000504182 Alpha-Carotene [chloroplast] + 0.273747 L-Alanine [cytosol] + 0.000100836 Antheraxanthin [thylakoid] + 0.524141 L-Arabinose [cytosol] + 0.150197 L-Arginine [cytosol] + 0.067831 L-Asparagine [cytosol] + 0.067831 L-Aspartate [cytosol] + 0.001185 2'-O-all-cis-5,9,12,15-octadecatetraenoyl-sulfoquinovosyldiacylglycerol (2'-18:4(5,9,12,15)/18:1(11Z)/16:0) [cytosol] + 0.001185 2'-O-all-cis-5,9,12,15-octadecatetraenoyl-sulfoquinovosyldiacylglycerol (2'-18:4(5,9,12,15)/18:1(9Z)/16:0) [cytosol] + 0.00118721 2'-O-all-cis-5,9,12,15-octadecatetraenoyl-sulfoquinovosyldiacylglycerol (2'-18:4(5,9,12,15)/18:2(9Z,12Z)/16:0) [cytosol] + 0.00118944 2'-O-all-cis-5,9,12,15-octadecatetraenoyl-sulfoquinovosyldiacylglycerol (2'-18:4(5,9,12,15)/18:3(9Z,12Z,15Z)/16:0) [cytosol] + 0.00118279 2'-O-all-cis-5,9,12-octadecatrienoyl-sulfoquinovosyldiacylglycerol (2'-18:3(5,9,12)/18:1(11Z)/16:0) [cytosol] + 0.00118279 2'-O-all-cis-5,9,12-octadecatrienoyl-sulfoquinovosyldiacylglycerol (2'-18:3(5,9,12)/18:1(9Z)/16:0) [cytosol] + 0.001185 2'-O-all-cis-5,9,12-octadecatrienoyl-sulfoquinovosyldiacylglycerol (2'-18:3(5,9,12)/18:2(9Z,12Z)/16:0) [cytosol] + 0.00118722 2'-O-all-cis-5,9,12-octadecatrienoyl-sulfoquinovosyldiacylglycerol (2'-18:3(5,9,12)/18:3(9Z,12Z,15Z)/16:0) [cytosol] + 29.9486 ATP [cytosol] + 0.0252635 Butyrate (n-C4:0) [cytosol] + 0.00141171 Beta-Carotene [thylakoid] + 0.0165469 Chlorophyll b [thylakoid] + 0.0100836 Chlorophyll a [thylakoid] + 0.104206 CTP [cytosol] + 0.00242254 L-Cysteine [cytosol] + 0.00217969 DATP [cytosol] + 0.00387501 DCTP [cytosol] + 0.0017281 Digalactosyldiacylglycerol (1-(9Z)-octadecenoyl,2-hexadecanoyl, 18:1(9Z)/16:0) [chloroplast] + 0.000299752 Digalactosyldiacylglycerol (1-(9Z)-octadecenoyl,2-(7Z)-hexadecenoyl, 18:1(9Z)/16:1(7Z)) [chloroplast] + 0.000299752 Digalactosyldiacylglycerol (1-(9Z)-octadecenoyl,2-(9Z)-hexadecenoyl, 18:1(9Z)/16:1(9Z)) [chloroplast] + 0.000400552 Digalactosyldiacylglycerol (1-(9Z)-octadecenoyl,2-(7Z,10Z)-hexadecadienoyl, 18:1(9Z)/16:2(7Z,10Z)) [chloroplast] + 0.000200717 Digalactosyldiacylglycerol (1-(9Z)-octadecenoyl,2-(4Z,7Z,10Z)-hexadecatrienoyl, 18:1(9Z)/16:3(4Z,7Z,10Z)) [chloroplast] + 0.000200717 Digalactosyldiacylglycerol (1-(9Z)-octadecenoyl,2-(7Z,10Z,13Z)-hexadecatrienoyl, 18:1(9Z)/16:3(7Z,10Z,13Z)) [chloroplast] + 0.00333054 Digalactosyldiacylglycerol (1-(9Z,12Z)-octadecadienoyl,2-hexadecanoyl, 18:2(9Z,12Z)/16:0) [chloroplast] + 0.00030041 Digalactosyldiacylglycerol (1-(9Z,12Z)-octadecadienoyl,2-(7Z)-hexadecenoyl, 18:2(9Z,12Z)/16:1(7Z)) [chloroplast] + 0.00030041 Digalactosyldiacylglycerol (1-(9Z,12Z)-octadecadienoyl,2-(9Z)-hexadecenoyl, 18:2(9Z,12Z)/16:1(9Z)) [chloroplast] + 0.000535244 Digalactosyldiacylglycerol (1-(9Z,12Z)-octadecadienoyl,2-(7Z,10Z)-hexadecadienoyl, 18:2(9Z,12Z)/16:2(7Z,10Z)) [chloroplast] + 0.000268213 Digalactosyldiacylglycerol (1-(9Z,12Z)-octadecadienoyl,2-(4Z,7Z,10Z)-hexadecatrienoyl, 18:2(9Z,12Z)/16:3(4Z,7Z,10Z)) [chloroplast] + 0.000268213 Digalactosyldiacylglycerol (1-(9Z,12Z)-octadecadienoyl,2-(7Z,10Z,13Z)-hexadecatrienoyl, 18:2(9Z,12Z)/16:3(7Z,10Z,13Z)) [chloroplast] + 0.00240328 Digalactosyldiacylglycerol (1-(9Z,12Z,15Z)-octadecatrienoyl,2-hexadecanoyl, 18:3(9Z,12Z,15Z)/16:0) [chloroplast] + 0.000536431 Digalactosyldiacylglycerol (1-(9Z,12Z,15Z)-octadecatrienoyl,2-(7Z,10Z)-hexadecadienoyl, 18:3(9Z,12Z,15Z)/16:2(7Z,10Z)) [chloroplast] + 0.000739223 Digalactosyldiacylglycerol (1-(9Z,12Z,15Z)-octadecatrienoyl,2-(4Z,7Z,10Z)-hexadecatrienoyl, 18:3(9Z,12Z,15Z)/16:3(4Z,7Z,10Z)) [chloroplast] + 0.000739223 Digalactosyldiacylglycerol (1-(9Z,12Z,15Z)-octadecatrienoyl,2-(7Z,10Z,13Z)-hexadecatrienoyl, 18:3(9Z,12Z,15Z)/16:3(7Z,10Z,13Z)) [chloroplast] + 0.000269407 Digalactosyldiacylglycerol (1-(9Z,12Z,15Z)-octadecatrienoyl,2-(4Z,7Z,10Z,13Z)-hexadecatetraenoyl, 18:3(9Z,12Z,15Z)/16:4(4Z,7Z,10Z,13Z)) [chloroplast] + 0.00387501 DGTP [cytosol] + 7.6956e-05 Diacylglyceryl-N,N,N-trimethylhomoserine (16:0/18:1(11Z)) [cytosol] + 7.6956e-05 Diacylglyceryl-N,N,N-trimethylhomoserine (16:0/18:1(9Z)) [cytosol] + 0.00111119 Diacylglyceryl-N,N,N-trimethylhomoserine (16:0/18:2(9Z,12Z)) [cytosol] + 0.00389987 Diacylglyceryl-N,N,N-trimethylhomoserine (16:0/18:3(5Z,9Z,12Z)) [cytosol] + 0.00209495 Diacylglyceryl-N,N,N-trimethylhomoserine (16:0/18:4(5Z,9Z,12Z,15Z)) [cytosol] + 7.43346e-05 Diacylglyceryl-N,N,N-trimethylhomoserine (18:1(11Z)/18:1(11Z)) [cytosol] + 7.43346e-05 Diacylglyceryl-N,N,N-trimethylhomoserine (18:1(11Z)/18:1(9Z)) [cytosol] + 0.000201233 Diacylglyceryl-N,N,N-trimethylhomoserine (18:1(11Z)/18:2(9Z,12Z)) [cytosol] + 0.000403535 Diacylglyceryl-N,N,N-trimethylhomoserine (18:1(11Z)/18:3(5Z,9Z,12Z)) [cytosol] + 0.000269737 Diacylglyceryl-N,N,N-trimethylhomoserine (18:1(11Z)/18:4(5Z,9Z,12Z,15Z)) [cytosol] + 7.43346e-05 Diacylglyceryl-N,N,N-trimethylhomoserine (18:1(9Z)/18:1(11Z)) [cytosol] + 7.43346e-05 Diacylglyceryl-N,N,N-trimethylhomoserine (18:1(9Z)/18:1(9Z)) [cytosol] + 0.000201233 Diacylglyceryl-N,N,N-trimethylhomoserine (18:1(9Z)/18:2(9Z,12Z)) [cytosol] + 0.000403535 Diacylglyceryl-N,N,N-trimethylhomoserine (18:1(9Z)/18:3(5Z,9Z,12Z)) [cytosol] + 0.000269737 Diacylglyceryl-N,N,N-trimethylhomoserine (18:1(9Z)/18:4(5Z,9Z,12Z,15Z)) [cytosol] + 7.45306e-05 Diacylglyceryl-N,N,N-trimethylhomoserine (18:2(9Z,12Z)/18:1(11Z)) [cytosol] + 7.45306e-05 Diacylglyceryl-N,N,N-trimethylhomoserine (18:2(9Z,12Z)/18:1(9Z)) [cytosol] + 0.00040353 Diacylglyceryl-N,N,N-trimethylhomoserine (18:2(9Z,12Z)/18:2(9Z,12Z)) [cytosol] + 0.00161842 Diacylglyceryl-N,N,N-trimethylhomoserine (18:2(9Z,12Z)/18:3(5Z,9Z,12Z)) [cytosol] + 7.5126e-05 Diacylglyceryl-N,N,N-trimethylhomoserine (18:2(9Z,12Z)/18:4(5Z,9Z,12Z,15Z)) [cytosol] + 0.000336279 Diacylglyceryl-N,N,N-trimethylhomoserine (18:3(9Z,12Z,15Z)/18:1(11Z)) [cytosol] + 0.000336279 Diacylglyceryl-N,N,N-trimethylhomoserine (18:3(9Z,12Z,15Z)/18:1(9Z)) [cytosol] + 0.00108183 Diacylglyceryl-N,N,N-trimethylhomoserine (18:3(9Z,12Z,15Z)/18:3(5Z,9Z,12Z)) [cytosol] + 0.000406767 Diacylglyceryl-N,N,N-trimethylhomoserine (18:3(9Z,12Z,15Z)/18:4(5Z,9Z,12Z,15Z)) [cytosol] + 0.00217969 DTTP [cytosol] + 0.696996 D-Galactose [cytosol] + 0.081155 L-Glutamine [cytosol] + 0.081155 L-Glutamate [cytosol] + 0.102958 Glycine [cytosol] + 0.0120835 Glycerol [cytosol] + 0.104206 GTP [cytosol] + 29.89 H2O [cytosol] + 0.00121127 L-Histidine [cytosol] + 0.0327043 L-Isoleucine [cytosol] + 0.0823663 L-Leucine [cytosol] + 0.000655436 Loroxanthin [thylakoid] + 0.00126045 Lutein [thylakoid] + 0.018169 L-Lysine [cytosol] + 0.328363 D-Mannose [cytosol] + 0.00242254 L-Methionine [cytosol] + 0.000200493 Monogalactosyldiacylglycerol (1-(9Z,12Z)-octadecadienoyl,2-hexadecanoyl, 18:2(9Z,12Z)/16:0) [chloroplast] + 0.00020103 Monogalactosyldiacylglycerol (1-(9Z,12Z)-octadecadienoyl,2-(7Z)-hexadecenoyl, 18:2(9Z,12Z)/16:1(7Z)) [chloroplast] + 0.00020103 Monogalactosyldiacylglycerol (1-(9Z,12Z)-octadecadienoyl,2-(9Z)-hexadecenoyl, 18:2(9Z,12Z)/16:1(9Z)) [chloroplast] + 0.000403142 Monogalactosyldiacylglycerol (1-(9Z,12Z)-octadecadienoyl,2-(7Z,10Z)-hexadecadienoyl, 18:2(9Z,12Z)/16:2(7Z,10Z)) [chloroplast] + 0.000404224 Monogalactosyldiacylglycerol (1-(9Z,12Z)-octadecadienoyl,2-(4Z,7Z,10Z)-hexadecatrienoyl, 18:2(9Z,12Z)/16:3(4Z,7Z,10Z)) [chloroplast] + 0.000404224 Monogalactosyldiacylglycerol (1-(9Z,12Z)-octadecadienoyl,2-(7Z,10Z,13Z)-hexadecatrienoyl, 18:2(9Z,12Z)/16:3(7Z,10Z,13Z)) [chloroplast] + 0.00324254 Monogalactosyldiacylglycerol (1-(9Z,12Z)-octadecadienoyl,2-(4Z,7Z,10Z,13Z)-hexadecatetraenoyl, 18:2(9Z,12Z)/16:4(4Z,7Z,10Z,13Z)) [chloroplast] + 0.00020103 Monogalactosyldiacylglycerol (1-(9Z,12Z,15Z)-octadecatrienoyl,2-hexadecanoyl, 18:3(9Z,12Z,15Z)/16:0) [chloroplast] + 0.00040423 Monogalactosyldiacylglycerol (1-(9Z,12Z,15Z)-octadecatrienoyl,2-(7Z,10Z)-hexadecadienoyl, 18:3(9Z,12Z,15Z)/16:2(7Z,10Z)) [chloroplast] + 0.00324254 Monogalactosyldiacylglycerol (1-(9Z,12Z,15Z)-octadecatrienoyl,2-(4Z,7Z,10Z)-hexadecatrienoyl, 18:3(9Z,12Z,15Z)/16:3(4Z,7Z,10Z)) [chloroplast] + 0.00324254 Monogalactosyldiacylglycerol (1-(9Z,12Z,15Z)-octadecatrienoyl,2-(7Z,10Z,13Z)-hexadecatrienoyl, 18:3(9Z,12Z,15Z)/16:3(7Z,10Z,13Z)) [chloroplast] + 0.0284491 Monogalactosyldiacylglycerol (1-(9Z,12Z,15Z)-octadecatrienoyl,2-(4Z,7Z,10Z,13Z)-hexadecatetraenoyl, 18:3(9Z,12Z,15Z)/16:4(4Z,7Z,10Z,13Z)) [chloroplast] + 0.0005546 Neoxanthin [thylakoid] + 0.00191944 1-Phosphatidyl-D-myo-inositol (1-(11Z)-octadecenoyl,2-hexadecanoyl, 18:1(11Z)/16:0) [cytosol] + 0.000258387 1-Phosphatidyl-D-myo-inositol (1-(9Z)-octadecenoyl,2-hexadecanoyl, 18:1(9Z)/16:0) [cytosol] + 0.00234571 Phosphatidylethanolamine (18:0/18:3(5Z,9Z,12Z)) [cytosol] + 0.000653357 Phosphatidylethanolamine (18:0/18:4(5Z,9Z,12Z,15Z)) [cytosol] + 0.00310733 Phosphatidylethanolamine (18:1(11Z)/18:3(5Z,9Z,12Z)) [cytosol] + 0.000127175 Phosphatidylethanolamine (18:1(11Z)/18:4(5Z,9Z,12Z,15Z)) [cytosol] + 9.41615e-05 Phosphatidylethanolamine (18:1(9Z)/18:3(5Z,9Z,12Z)) [cytosol] + 3.85379e-06 Phosphatidylethanolamine (18:1(9Z)/18:4(5Z,9Z,12Z,15Z)) [cytosol] + 0.000196544 Phosphatidylethanolamine (18:2(9Z,12Z)/18:3(5Z,9Z,12Z)) [cytosol] + 0.000611114 Phosphatidylglycerol (1-(11Z)-octadecenoyl,2-hexadecanoyl, 18:1(11Z)/16:0) [chloroplast] + 0.000449362 Phosphatidylglycerol (1-(11Z)-octadecenoyl,2-(3E)-hexadecenoyl, 18:1(11Z)/16:1(3E)) [chloroplast] + 0.000611114 Phosphatidylglycerol (1-(9Z)-octadecenoyl,2-hexadecanoyl, 18:1(9Z)/16:0) [chloroplast] + 0.000449362 Phosphatidylglycerol (1-(9Z)-octadecenoyl,2-(3E)-hexadecenoyl, 18:1(9Z)/16:1(3E)) [chloroplast] + 0.00073531 Phosphatidylglycerol (1-(9Z,12Z)-octadecadienoyl,2-hexadecanoyl, 18:2(9Z,12Z)/16:0) [chloroplast] + 0.00335883 Phosphatidylglycerol (1-(9Z,12Z)-octadecadienoyl,2-(3E)-hexadecenoyl, 18:2(9Z,12Z)/16:1(3E)) [chloroplast] + 0.000737304 Phosphatidylglycerol (1-(9Z,12Z,15Z)-octadecatrienoyl,2-hexadecanoyl, 18:3(9Z,12Z,15Z)/16:0) [chloroplast] + 0.00123218 Phosphatidylglycerol (1-(9Z,12Z,15Z)-octadecatrienoyl,2-(3E)-hexadecenoyl, 18:3(9Z,12Z,15Z)/16:1(3E)) [chloroplast] + 0.0339155 L-Phenylalanine [cytosol] + 0.030046 Propionate (n-C3:0) [cytosol] + 0.0472395 L-Proline [cytosol] + 1.03784e-06 Rhodopsin [eyespot] + 0.0205916 L-Serine [cytosol] + 0.00244536 Sulfoquinovosyldiacylglycerol (n-C16 0) [chloroplast] + 0.000483215 Sulfoquinovosyldiacylglycerol (1-(11Z)-octadecenoyl,2-hexadecanoyl, 18:1(11Z)/16:0) [chloroplast] + 0.000483215 Sulfoquinovosyldiacylglycerol (1-(9Z)-octadecenoyl,2-hexadecanoyl, 18:1(9Z)/16:0) [chloroplast] + 0.000726603 Sulfoquinovosyldiacylglycerol (1-(9Z,12Z)-octadecadienoyl,2-hexadecanoyl, 18:2(9Z,12Z)/16:0) [chloroplast] + 0.000776961 Sulfoquinovosyldiacylglycerol (1-(9Z,12Z,15Z)-octadecatrienoyl,2-hexadecanoyl, 18:3(9Z,12Z,15Z)/16:0) [chloroplast] + 0.00640793 Starch n=300 repeat units (80 repeat units amylose, 220 repeat units amylopectin, corresponds to maize starch) [chloroplast] + 0.00132863 Triacylglycerol (16:0/18:1(11Z)/16:0) [cytosol] + 0.00128536 Triacylglycerol (16:0/18:1(11Z)/18:0) [cytosol] + 0.00128838 Triacylglycerol (16:0/18:1(11Z)/18:1(11Z)) [cytosol] + 0.00128838 Triacylglycerol (16:0/18:1(11Z)/18:1(9Z)) [cytosol] + 0.00129445 Triacylglycerol (16:0/18:1(11Z)/18:3(5Z,9Z,12Z)) [cytosol] + 0.0012975 Triacylglycerol (16:0/18:1(11Z)/18:4(5Z,9Z,12Z,15Z)) [cytosol] + 0.00132863 Triacylglycerol (16:0/18:1(9Z)/16:0) [cytosol] + 0.00128536 Triacylglycerol (16:0/18:1(9Z)/18:0) [cytosol] + 0.00128838 Triacylglycerol (16:0/18:1(9Z)/18:1(11Z)) [cytosol] + 0.00128838 Triacylglycerol (16:0/18:1(9Z)/18:1(9Z)) [cytosol] + 0.00129445 Triacylglycerol (16:0/18:1(9Z)/18:3(5Z,9Z,12Z)) [cytosol] + 0.0012975 Triacylglycerol (16:0/18:1(9Z)/18:4(5Z,9Z,12Z,15Z)) [cytosol] + 0.00128536 Triacylglycerol (18:0/18:1(9Z)/16:0) [cytosol] + 0.00124483 Triacylglycerol (18:0/18:1(9Z)/18:0) [cytosol] + 0.00124766 Triacylglycerol (18:0/18:1(9Z)/18:1(11Z)) [cytosol] + 0.00124766 Triacylglycerol (18:0/18:1(9Z)/18:1(9Z)) [cytosol] + 0.00125335 Triacylglycerol (18:0/18:1(9Z)/18:3(5Z,9Z,12Z)) [cytosol] + 0.00125621 Triacylglycerol (18:0/18:1(9Z)/18:4(5Z,9Z,12Z,15Z)) [cytosol] + 0.00128838 Triacylglycerol (18:1(11Z)/18:1(11Z)/16:0) [cytosol] + 0.00124766 Triacylglycerol (18:1(11Z)/18:1(11Z)/18:0) [cytosol] + 0.00125051 Triacylglycerol (18:1(11Z)/18:1(11Z)/18:1(11Z)) [cytosol] + 0.00125051 Triacylglycerol (18:1(11Z)/18:1(11Z)/18:1(9Z)) [cytosol] + 0.00125622 Triacylglycerol (18:1(11Z)/18:1(11Z)/18:3(5Z,9Z,12Z)) [cytosol] + 0.0012591 Triacylglycerol (18:1(11Z)/18:1(11Z)/18:4(5Z,9Z,12Z,15Z)) [cytosol] + 0.00128838 Triacylglycerol (18:1(11Z)/18:1(9Z)/16:0) [cytosol] + 0.00124766 Triacylglycerol (18:1(11Z)/18:1(9Z)/18:0) [cytosol] + 0.00125051 Triacylglycerol (18:1(11Z)/18:1(9Z)/18:1(11Z)) [cytosol] + 0.00125051 Triacylglycerol (18:1(11Z)/18:1(9Z)/18:1(9Z)) [cytosol] + 0.00125622 Triacylglycerol (18:1(11Z)/18:1(9Z)/18:3(5Z,9Z,12Z)) [cytosol] + 0.0012591 Triacylglycerol (18:1(11Z)/18:1(9Z)/18:4(5Z,9Z,12Z,15Z)) [cytosol] + 0.00128838 Triacylglycerol (18:1(9Z)/18:1(11Z)/16:0) [cytosol] + 0.00124766 Triacylglycerol (18:1(9Z)/18:1(11Z)/18:0) [cytosol] + 0.00125051 Triacylglycerol (18:1(9Z)/18:1(11Z)/18:1(11Z)) [cytosol] + 0.00125051 Triacylglycerol (18:1(9Z)/18:1(11Z)/18:1(9Z)) [cytosol] + 0.00125622 Triacylglycerol (18:1(9Z)/18:1(11Z)/18:3(5Z,9Z,12Z)) [cytosol] + 0.0012591 Triacylglycerol (18:1(9Z)/18:1(11Z)/18:4(5Z,9Z,12Z,15Z)) [cytosol] + 0.00128838 Triacylglycerol (18:1(9Z)/18:1(9Z)/16:0) [cytosol] + 0.00124766 Triacylglycerol (18:1(9Z)/18:1(9Z)/18:0) [cytosol] + 0.00125051 Triacylglycerol (18:1(9Z)/18:1(9Z)/18:1(11Z)) [cytosol] + 0.00125051 Triacylglycerol (18:1(9Z)/18:1(9Z)/18:1(9Z)) [cytosol] + 0.00125622 Triacylglycerol (18:1(9Z)/18:1(9Z)/18:3(5Z,9Z,12Z)) [cytosol] + 0.0012591 Triacylglycerol (18:1(9Z)/18:1(9Z)/18:4(5Z,9Z,12Z,15Z)) [cytosol] + 0.0823663 L-Threonine [cytosol] + 0.00121127 L-Tryptophan [cytosol] + 0.00121127 L-Tyrosine [cytosol] + 0.0586156 UTP [cytosol] + 0.0593522 L-Valine [cytosol] + 0.000352927 Violaxanthin [thylakoid] + 0.000302509 Zeaxanthin [thylakoid] => 29.89 ADP [cytosol] + 29.89 H+ [cytosol] + 29.89 Phosphate [cytosol]